Curated chemical-gene interactions, Comparative Toxicogenomics Database
Organism: Mus musculus

Effects on cell and tissue processes:
- the compound inhibits the reaction [[anhydrovitamin A results in increased actin filament organization] which results in increased positive regulation of apoptotic process], in T-Lymphocytes, Cell Line, Tumor, Actin Cytoskeleton (PMID 10393808)
- the compound results in increased T cell activation, in Thymocytes (PMID 8292589)

Compound: 14-hydroxy-4,14-retro-retinol (MeSH C072014)
